MNXR167670: reaction in the MetaNetX namespace

Reaction: (16Z,19Z,22Z,25Z,28Z,31Z)-tetratriacontahexaenoyl-CoA + NADP(+) = (2E,16Z,19Z,22Z,25Z,28Z,31Z)-tetratriacontaheptaenoyl-CoA + H(+) + NADPH
Mass and charge balanced.
Compounds:
- (16Z,19Z,22Z,25Z,28Z,31Z)-tetratriacontahexaenoyl-CoA (MNXM145946; chebi:74319), C55H86N7O17P3S, charge -4, SMILES CC/C=C\C/C=C\C/C=C\C/C=C\C/C=C\C/C=C\CCCCCCCCCCCCCCC(=O)SCCNC(=O)CCNC(=O)[C@H](O)C(C)(C)COP(=O)([O-])OP(=O)([O-])OC[C@H]1O[C@@H](N2C=NC3=C2N=CN=C3N)[C@H](O)[C@@H]1OP(=O)([O-])[O-]
- NADP(+) (MNXM5; chebi:58349), C21H25N7O17P3, charge -3, SMILES NC(=O)C1=CC=C[N+]([C@@H]2O[C@H](COP(=O)([O-])OP(=O)([O-])OC[C@H]3O[C@@H](N4C=NC5=C4N=CN=C5N)[C@H](OP(=O)([O-])[O-])[C@@H]3O)[C@@H](O)[C@H]2O)=C1
- (2E,16Z,19Z,22Z,25Z,28Z,31Z)-tetratriacontaheptaenoyl-CoA (MNXM145976; chebi:76506), C55H84N7O17P3S, charge -4, SMILES CC/C=C\C/C=C\C/C=C\C/C=C\C/C=C\C/C=C\CCCCCCCCCCCC/C=C/C(=O)SCCNC(=O)CCNC(=O)[C@H](O)C(C)(C)COP(=O)([O-])OP(=O)([O-])OC[C@H]1O[C@@H](N2C=NC3=C2N=CN=C3N)[C@H](O)[C@@H]1OP(=O)([O-])[O-]
- H(+) (MNXM1; mnx:PROTON), H, charge 1, SMILES [H+]
- NADPH (MNXM738702; chebi:57783), C21H26N7O17P3, charge -4, SMILES NC(=O)C1=CN([C@@H]2O[C@H](COP(=O)([O-])OP(=O)([O-])OC[C@H]3O[C@@H](N4C=NC5=C4N=CN=C5N)[C@H](OP(=O)([O-])[O-])[C@@H]3O)[C@@H](O)[C@H]2O)C=CC1

The same reaction in each source database:
- Rhea 39631: (2E,16Z,19Z,22Z,25Z,28Z,31Z)-tetratriacontaheptaenoyl-CoA + NADPH + H(+) = (16Z,19Z,22Z,25Z,28Z,31Z)-tetratriacontahexaenoyl-CoA + NADP(+)
